N(7)-methylguanine-tRNA biosynthesis in Leptospira borgpetersenii serovar Hardjo-bovis (strain JB197)

Class: tRNA modification

Member: tRNA (guanine-N(7)-)-methyltransferase, gene trmB (LBJ_0122), UniProt Q04W54, EC 2.1.1.33
  guanosine(46) in tRNA + S-adenosyl-L-methionine = N(7)-methylguanosine(46) in tRNA + S-adenosyl-L-homocysteine [RHEA:42708]
  Function: Catalyzes the formation of N(7)-methylguanine at position 46 (m7G46) in tRNA.
  Evidence for the pathway: by sequence model
